Reaction: NAD(P) (MNXM137) + (2R)-3-(3,4-dihydroxyphenyl)lactate (MNXM2781) = NAD(P)H (MNXM162231) + 3-(3,4-dihydroxyphenyl)pyruvate (MNXM1887)
Not balanced or not checked.
Compounds:
- NAD(P) (MNXM137; metacycM:NAD-P-OR-NOP), C21H25N7O14P2*, charge -1, SMILES [*]O[C@@H]1[C@H](O)[C@@H](COP(=O)([O-])OP(=O)([O-])OC[C@H]2O[C@@H]([N+]3=CC=CC(C(N)=O)=C3)[C@H](O)[C@@H]2O)O[C@H]1N1C=NC2=C(N)N=CN=C21
- (2R)-3-(3,4-dihydroxyphenyl)lactate (MNXM2781; chebi:71492), C9H9O5, charge -1, SMILES O=C([O-])[C@H](O)CC1=CC(O)=C(O)C=C1
- NAD(P)H (MNXM162231; metacycM:NADH-P-OR-NOP), C21H26N7O14P2*, charge -2, SMILES [*]O[C@@H]1[C@H](O)[C@@H](COP(=O)([O-])OP(=O)([O-])OC[C@H]2O[C@@H](N3C=CCC(C(N)=O)=C3)[C@H](O)[C@@H]2O)O[C@H]1N1C=NC2=C1N=CN=C2N
- 3-(3,4-dihydroxyphenyl)pyruvate (MNXM1887; chebi:29055), C9H7O5, charge -1, SMILES O=C([O-])C(=O)CC1=CC(O)=C(O)C=C1

The same reaction in each source database:
- MetaCyc: (R)-3-(3,4-dihydroxyphenyl)lactate + NAD(P)+ <= 3-(3,4-dihydroxyphenyl)pyruvate + NAD(P)H + H+
- ModelSEED: R(+)-3,4-dihydroxyphenyllactate + NAD-P-OR-NOP = H+ + 3-(3,4-Dihydroxyphenyl)pyruvate + NADH-P-OR-NOP

Names: hydroxyphenylpyruvate reductase
EC numbers: 1.1.1.237 (hydroxyphenylpyruvate reductase)
Source identifiers: MetaCyc RXN-7632, ModelSEED rxn48483
MetaNetX MNXR121985
